Integrin alpha5-beta1 complex
Organism: Mus musculus
Complex Portal accession: CPX-3027
Also called: alpha5-beta1 integrin complex; alpha-5/beta-1 integrin complex
Assembly: Heterodimer

Cell adhesion, bi-directional signaling receptor which functions as a link between the extra-cellular matrix and the cytoskeleton. Receptor for fibronectin and fibrinogen which its binds via the sequence R-G-D in the ligand.

Properties: The alpha subunit is composed of an heavy and a light chain linked by a disulfide bond. The ligand-binding site forms in a region at the intersection of the integrin alpha-chain beta-propeller and the betaI domain, with the alpha chain being central in determining ligand specificity.

Gene Ontology: alpha5-beta1 integrin complex (GO:0034674); transmembrane signaling receptor activity (GO:0004888); integrin-mediated signaling pathway (GO:0007229); cell-matrix adhesion (GO:0007160); wound healing, spreading of epidermal cells (GO:0035313)

Components:
1. Itgb1 (Integrin beta-1, UniProt P09055), 1 copy
2. Itga5 (Integrin alpha-5, UniProt P11688), 1 copy

Evidence: biological system reconstruction evidence based on inference from background scientific knowledge used in manual assertion (ECO:0005547)
References: PMID 19693543, PMID 12297042